Thiamine metabolism in Pseudomonas aeruginosa UCBPP-PA14
Subsystem of Pseudomonas aeruginosa PA14 (BioModels MODEL2205090001), a genome-scale metabolic model of Pseudomonas aeruginosa UCBPP-PA14. It holds 3 reactions and 3 genes.
The model assigns no subsystems; reactions are grouped by the KEGG pathway of their KEGG reaction, so a group may be only a fragment of its pathway.

reaction | equation | compartment | EC | gene rule | PMID
1-deoxy-D-xylulose 5-phosphate synthase | Glyceraldehyde 3-phosphate + H+ + Pyruvate => CO2 + 1-deoxy-D-xylulose 5-phosphate | cytosol | 2.2.1.7 | PA14_11550 | -
Thiamin pyrophosphatase | H2O + Thiamine diphosphate => H+ + Phosphate + Thiamin monophosphate | cytosol | 3.6.1.15, 3.6.1.- | PA14_65420 | -
Thiamine-phosphate kinase | ATP + Thiamin monophosphate => ADP + Thiamine diphosphate | cytosol | 2.7.4.16 | PA14_11460 | -